Automatic matches of the figure's words to Mus musculus gene names (unchecked): Il1, Il6, Zbp1

Caption: Graphic abstract of this study. In the periodontal microenvironment, orthodontic mechanical force activates the mechanosensitive ion channel Piezo1 on macrophages, triggering Ca2+ influx. The increased intracellular Ca2+ concentration drives the upregulation and activation of the innate immune sensor ZBP1, promoting the formation of Z‐NA. Activated ZBP1 initiates a pro‐inflammatory response, leading to the enhanced transcription and release of cytokines such as IL‐1β, IL‐6 and TNF‐α. This inflammatory milieu, along with direct signalling, promotes osteoclast differentiation and activation, thereby driving alveolar bone resorption essential for orthodontic tooth movement. The novel small‐molecule compound JNJ‐10311795, identified as a ZBP1 inhibitor, blocks this pathway, attenuating inflammation and osteoclastogenesis. This schematic was created with BioRender (https://biorender.com)
Paper: Macrophage piezo1 senses mechanical force to drive osteoclastogenesis via ZBP1: Implications for bone remodelling therapy. Linlin Zhu, et al. Clin Transl Med. 2026 May;16(5). PMC13239690, F8
Pathway figure: Graphic abstract of this study
